Biosynthetic Pathway of the Branched-Chain Amino Acids in M
Chemical Mechanism of the Branched-Chain Aminotransferase IlvE from Mycobacterium tuberculosis. Tathyana M. Amorim Franco, et al. Biochemistry. ;55(45):6295-6303. PMC5443349, S1

(A) Biosynthetic Pathway of the Branched-Chain Amino Acids in M. tuberculosis (in which MtIlvE catalyzes the final step in the synthesis of all three branched-chain amino acids) and (B) General View of the Reaction Catalyzed by BCATs, Including MtIlvE

Candidate Homo sapiens genes, from OCR of the figure and alias matching: ARID4B
